FMR1: innate immunity interactions
Curated in InnateDB. Organism: Homo sapiens.

BMI1 interacts with FMR1 (physical association). coimmunoprecipitation, epithelial cell, prostate gland, PMID 24457600
Complex of 10 interactors (physical association). anti tag coimmunoprecipitation, epithelial cell, embryonic kidney cell line, PMID 21903422
Complex of 22 interactors (physical association). anti tag coimmunoprecipitation, epithelial cell, embryonic kidney cell line, PMID 21903422
Complex of 9 interactors (physical association). anti tag coimmunoprecipitation, epithelial cell, embryonic kidney cell line, PMID 21903422
STAU1 interacts with FMR1 (physical association). affinity chromatography technology, PMID 15303970; tandem affinity purification, epithelial cell, embryonic kidney cell line, PMID 15121898
SUZ12 interacts with FMR1 (physical association). anti bait coimmunoprecipitation, epithelial cell, prostate gland, PMID 24457600; affinity chromatography technology, PMID 24457600